Organism: Tropheryma whipplei (strain Twist) (Whipple's bacillus)

Sub-pathway: menaquinol from 1,4-dihydroxy-2-naphthoate
Step 2 of 2: Demethylmenaquinone methyltransferase, gene menG (TWT_053), UniProt P67064, EC 2.1.1.163
  a 2-demethylmenaquinol + S-adenosyl-L-methionine = a menaquinol + S-adenosyl-L-homocysteine + H(+) [RHEA:42640]
  Function: Methyltransferase required for the conversion of demethylmenaquinol (DMKH2) to menaquinol (MKH2).
  Evidence for the pathway: by sequence model

Pathway: menaquinone biosynthesis (quinol/quinone metabolism) in Tropheryma whipplei (strain Twist) (Whipple's bacillus).
